SLT2 (SGD:S000001072)
GO-CAM causal activity model. Organism: Saccharomyces cerevisiae S288C.

Annotated activities:
- SLT2 acts in endoplasmic reticulum unfolded protein response [PMID 16380504]
- SLT2 acts in regulation of flocculation [PMID 31441971]
- SLT2 acts in regulation of proteasome assembly [PMID 27462806]
- SLT2 acts in IRE1-mediated unfolded protein response [PMID 18971375]
- SLT2 acts in cell integrity MAPK cascade [PMID 8386319]
- SLT2 acts in positive regulation of division septum assembly [PMID 27400980]
- SLT2 acts in signal transduction [PMID 8386319]
- SLT2 acts in regulation of fungal-type cell wall organization [PMID 8386319]
- SLT2 acts in regulation of cell size [PMID 17302939]
- SLT2 acts in regulation of protein import into nucleus (input SWI6) [PMID 20219973]
- SLT2 acts in response to acidic pH [PMID 16087742]
- SLT2 acts in response to endoplasmic reticulum stress [PMID 27117666]
- SLT2 acts in pexophagy [PMID 20385774]
- SLT2 acts in fungal-type cell wall biogenesis [PMID 16524906]
- SLT2 has protein kinase activity [PMID 16319894]
- SLT2 has protein serine/threonine kinase activity; input SSN8 [PMID 24554767]
- SLT2 has protein serine/threonine kinase activity; input NAB2 [PMID 20823268]
Other statements:
- SLT2 (located in cellular bud neck (existence overlaps mitotic M phase)) [PMID 12361575]
- SLT2 (located in cellular bud neck) [PMID 23924898]
- SLT2 (located in cellular bud tip) [PMID 12361575]
- SLT2 (located in cytoplasm) [PMID 11914276]
- SLT2 (located in cytosol) [PMID 26928762]
- SLT2 (located in mating projection tip (existence overlaps response to pheromone triggering conjugation with cellular fusion)) [PMID 12361575]
- SLT2 (located in mitochondrion (existence overlaps cellular response to oxidative stress)) [PMID 25598154]
- SLT2 (located in nucleus) [PMID 12361575]